Candidate Homo sapiens genes, from OCR of the figure and alias matching: BMP7, IL18, NLRP3, MICE, GSDMD

Caption: Possible interventions may focus on interfering with the signaling pathway of pyroptosis. a. Melatonin can reduce the expression of pyroptosis-related genes in the influence of endothelial cells. b. Treatment with bone morphogenetic protein 7 (BMP-7) reduces caspase-1, Interleukin-1β (IL-1β), and Interleukin-18 (IL-18), markers of pyroptosis cascade. c. Carbenoxolone can attenuate intracellular lipid accumulation and inflammation aggravation in the liver and skeletal muscle in obese mice induced by the high-fat diet by regulating the IkappaB-alpha (IκB-α)/ nuclear factor—kappaB (NF-κB) pathway and the nod-like receptor 3 (NLRP3) inflammasome. d. Treatment of trimetazidine can reverse the pyroptosis of muscle in C2C12 mouses induced by dexamethasone.
Paper: Pyroptosis and Sarcopenia: Frontier Perspective of Disease Mechanism. Hongfu Jin, et al. Cells. 2022 Apr;11(7):1078. PMC8998102, F3
Pathway figure: Pyroptosis and Sarcopenia: Frontier Perspective of Disease Mechanism
